# chorismate mutase
KEGG ortholog K01850
EC: 5.4.99.5

Reactions catalysed:
  Chorismate <=> Prephenate (R01715)

Pathways:
  Phenylalanine, tyrosine and tryptophan biosynthesis (map00400)
  Metabolic pathways (map01100)
  Biosynthesis of secondary metabolites (map01110)
  Biosynthesis of amino acids (map01230)

Modules:
  Phenylalanine biosynthesis, chorismate => phenylpyruvate => phenylalanine (M00024)
  Tyrosine biosynthesis, chorismate => HPP => tyrosine (M00025)
  Tyrosine biosynthesis, chorismate => arogenate => tyrosine (M00040)
  Phenylalanine biosynthesis, chorismate => arogenate => phenylalanine (M00910)

Functional classification:
  Enzymes > 5. Isomerases > 5.4  Intramolecular transferases > 5.4.99  Transferring other groups > 5.4.99.5  chorismate mutase

Genes in model organisms:
  Saccharomyces cerevisiae (budding yeast): ARO7
  Arabidopsis thaliana (thale cress): CM3, CM1, CM2
  Schizosaccharomyces pombe (fission yeast): aro7
  Oryza sativa japonica (Japanese rice): 4326889, 4328508, 4345690, 4352624

Cross-references:
  GO: 0004106

References:
  Schmidheini T et al. A single point mutation results in a constitutively activated and feedback-resistant chorismate mutase of Saccharomyces cerevisiae. J Bacteriol 171:1245-53 (1989) PMID:2646272
  Eberhard J et al. Cytosolic and plastidic chorismate mutase isozymes from Arabidopsis thaliana: molecular characterization and enzymatic properties. Plant J 10:815-21 (1996) PMID:8953244
